D-tagatose 6-phosphate degradation in Escherichia coli (strain K12)

Class: Carbohydrate metabolism

Sub-pathway: D-glyceraldehyde 3-phosphate and glycerone phosphate from D-tagatose 6-phosphate
Step 2 of 2: D-tagatose-1,6-bisphosphate aldolase subunit GatY, gene gatY (b2096), UniProt P0C8J6, EC 4.1.2.40
  D-tagatofuranose 1,6-bisphosphate <=> D-glyceraldehyde 3-phosphate + dihydroxyacetone phosphate [RHEA:22948] PMID:11976750, PMID:8955298
  Cofactors: Zn(2+)
Step 2 of 2: D-tagatose-1,6-bisphosphate aldolase subunit GatZ, gene gatZ (b2095), UniProt P0C8J8
  Function: Component of the tagatose-1,6-bisphosphate aldolase GatYZ that is required for full activity and stability of the Y subunit. Could have a chaperone-like function for the proper and stable folding of GatY. When expressed alone, GatZ does not show any aldolase activity. Is involved in the catabolism of galactitol.
Step 2 of 2: D-tagatose-1,6-bisphosphate aldolase subunit KbaY, gene kbaY (b3137), UniProt P0AB74, EC 4.1.2.40
  D-tagatofuranose 1,6-bisphosphate = D-glyceraldehyde 3-phosphate + dihydroxyacetone phosphate [RHEA:22948] PMID:10712619
  Cofactors: Zn(2+)
Step 2 of 2: D-tagatose-1,6-bisphosphate aldolase subunit KbaZ, gene kbaZ (b3132), UniProt P0C8K0
  Function: Component of the tagatose-1,6-bisphosphate aldolase KbaYZ that is required for full activity and stability of the Y subunit. Could have a chaperone-like function for the proper and stable folding of KbaY. When expressed alone, KbaZ does not show any aldolase activity.
